One subsystem of RECON1, a genome-scale metabolic model of Homo sapiens: 12 reactions and 5 genes.

1. Arabinose reductase, EC 1.1.1.21, 1.1.1.2
   L-Arabinose + H+ + NADPH → L Arabinitol + NADP+  (cytosol)
   Genes: AKR7A2 or AKR1B1 or AKR1A1 or AKR1A1

2. L-arabinitol 4-dehydrogenase, EC 1.1.1.12
   L Arabinitol + NAD+ ⇌ H+ + NADH + L-Xylulose  (cytosol)

3. Dehydro-L-gulonate decarboxylase, EC 4.1.1.34
   3-Dehydro-L-gulonate + H+ ⇌ CO2 + L-Xylulose  (cytosol)

4. Xylulose reductase, EC 1.1.1.10
   H+ + NADPH + L-Xylulose ⇌ NADP+ + Xylitol  (cytosol)
   Genes: DCXR

5. Xylitol dehydrogenase  D xyulose forming, EC 1.1.1.14, 1.1.1.9
   NAD+ + Xylitol ⇌ H+ + NADH + D-Xylulose  (cytosol)

6. Xylulokinase, EC 2.7.1.17
   ATP + D-Xylulose → ADP + H+ + D-Xylulose 5-phosphate  (cytosol)
   Genes: XYLB

7. L-gulonate 3-dehydrogenase, EC 1.1.1.45
   L-gulonate + NAD+ ⇌ 3-Dehydro-L-gulonate + H+ + NADH  (cytosol)

8. Gulonate dehydrogenase, endoplasmic reticulum, EC 1.1.1.19, 1.1.1.2
   D-Glucuronate + H+ + NADPH ⇌ L-gulonate + NADP+  (endoplasmic reticulum)

9. D-ribulokinase (D-ribulose), EC 2.7.1.16, 2.7.1.47
   ATP + D-Ribulose → ADP + H+ + D-Ribulose 5-phosphate  (cytosol)

10. UDPglucuronate uridine-monophosphohydrolase
   H2O + UDP-D-glucuronate → D-Glucuronate 1-phosphate + 2 H+ + UMP  (cytosol)

11. Glucuronate 1-phosphate phosphatase
   D-Glucuronate 1-phosphate + H2O → D-Glucuronate + Phosphate  (cytosol)

12. UDP-glucuronate glucuronohydrolase, EC 2.4.1.17
   H2O + UDP-D-glucuronate → D-Glucuronate + H+ + UDP  (cytosol)

Subsystem: Pentose and Glucuronate Interconversions